Histone deacetylase inhibition leads to impeded craniofacial development
Adverse outcome pathway 274, AOP-Wiki. Short name: HDAC inhibition leads to impeded craniofacial development

Abstract:
Histone deacetylases (HDACs) regulate gene expression through modulating chromatin structure and are known to impact many aspects of development in animals. Several compounds have been found to inhibit the action of HDACs leading to various adverse outcomes. This AOP aims to describe the sequence of events by which HDAC inhibition leads to impeded craniofacial development.
The MIE is the inhibition, at early embryonic stages, of histone deacetylases. This leads to inhibition of cranial neural crest cell migration and inhibition of chondrocyte differentiation. The attenuation of chondrocyte differentiation reduces the production of collagen, a key structural component of cartilage, resulting in the reduced size and morphologically distorted facial cartilage features.
This AOP concerns very specific developmental effects of an MIE which has very broad gene regulatory implications. This means that the progression through KEs and AO are mainly applicable at early developmental stages prior to neural crest migration and chondrocyte differentiation.
The AOP is linked to case study 2, concerning the developmental and reproductive toxicity of valproic acid (VPA) and several structural homologs. One of the well-described developmental toxicity effects of fetal VPA exposure is craniofacial deformities.

Events in order:
1. Molecular initiating event: Histone deacetylase inhibition [molecular level]
2. Key event: Neural crest cell migration, reduced [cellular level]
3. Key event: Collagen production, reduced [tissue level]
4. Adverse outcome: Facial cartilage structures are reduced in size and morphologically distorted [tissue level]

Causal links:
- Histone deacetylase inhibition -> Neural crest cell migration, reduced (adjacent)
- Neural crest cell migration, reduced -> Collagen production, reduced (adjacent)
- Collagen production, reduced -> Facial cartilage structures are reduced in size and morphologically distorted (adjacent)
- Histone deacetylase inhibition -> Collagen production, reduced (non-adjacent)

Prototypical stressors: Valproic acid (CAS 99-66-1); Butyrate (CAS 461-55-2); Trichostatin A (CAS 58880-19-6); Suberoylanilide hydroxamic acid (CAS 149647-78-9); MS-275 (CAS 209783-80-2); Apicidin (CAS 183506-66-3)

Evidence for chemical initiation (Histone deacetylase inhibition):
HDIs are classified according to chemical nature and mode of mechanism: the short-chain fatty acids (e.g., butyrate, valproate), hydroxamic acids (e.g., suberoylanilide hydroxamic acid or SAHA, Trichostatin A or TSA), cyclic tetrapeptides (e.g., FK-228), benzamides (e.g., N-acetyldinaline and MS-275) and epoxides (depeudecin, trapoxin A) [Richon et al., 2003; Ropero and Esteller, 2007; Villar-Garea et al., 2004]. There is a report showing that TSA and butyrate competitively inhibit HDAC activity [Sekhavat et al., 2007]. HDIs inhibit preferentially HDACs with some selectiveness [Hu et al., 2003]. TSA (Trichostatin A) inhibits class I and II of HDACs, while butyrate inhibits class I and IIa (HDACs 4, 5, 7, 9) of HDACs [Ooi et al., 2015; Park and Sohrabji, 2016; Wagner et al., 2015]. TSA inhibits HDAC1, 2, and 3 [Damaskos et al., 2016], whereas MS-27-275 has an inhibitory effect for HDAC1 and HDAC3 (IC50 value of ~0.3 microM and ~8 microM, respectively), but no effect for HDAC8 (IC50 value >100 microM) [Hu et al., 2003].